POMC
Organism: Homo sapiens
Protein name: Pro-opiomelanocortin

Ligands in cell-cell communication lists:
- AGRP (Agouti-related protein): listed by OmniPath ligrecextra; inhibition